Curated chemical-gene interactions, Comparative Toxicogenomics Database
Organism: Homo sapiens

The compound results in decreased expression of mRNA:
- JUN, MYC (PMID 9007151)

Compound: pivalyloxymethyl butyrate (MeSH C070441)
